# 3'-(Hydroxy)phthioceranyl-2'-palmitoyl(stearoyl)-2-O-sulfo-alpha,alpha-trehalose
KEGG compound C22094

[Reactions]
  3 3'-(Hydroxy)phthioceranyl-2'-palmitoyl(stearoyl)-2-O-sulfo-alpha,alpha-trehalose <=> 3,6,6'-Tris-(hydroxy)phthioceranyl-2-palmitoyl(stearoyl)-2'-sulfo-alpha,alpha-trehalose + 2 2'-Palmitoyl/stearoyl-2-O-sulfo-alpha,alpha-trehalose (R12348, EC 2.3.1.284)
